MNXR201063: reaction in the MetaNetX namespace

Reaction: decanoyl-CoA (MNXM1092836) + phytol (MNXM2712) = decanoate phytyl ester (MNXM1129710) + CoA (MNXM727276)
Mass and charge balanced.

The same reaction in each source database:
- Rhea 68192: phytol + decanoyl-CoA = decanoate phytyl ester + CoA
